adcy5 (ZFIN:ZDB-GENE-081104-470)
Organism: Danio rerio
Type: Gene Ontology causal activity model

Annotated activities:
- adcy5 acts causally upstream of or within regulation of protein phosphorylation [direct assay: PMID 19571131]
- adcy5 acts causally upstream of or within response to ethanol [mutant phenotype: PMID 19571131]